11beta,21-Dihydroxypregn-4-ene-3,20-dione 21-acetate
KEGG compound C14675
Also called: Corticosterone 21-acetate

## Properties
  Formula: C23H32O5
  Exact mass: 388.2250
  Mol weight: 388.50

## Cross-references
  CAS: 1173-26-8
  PubChem: 17395674
  ChEBI: 34141
  NIKKAJI: J15.036C
